Organism: Mus musculus
Source: CORUM
Cell line: male gonad (testis)
Purification: anti bait coimmunoprecipitation
Reference: PMID 12665565

Subunits (2):
- Taf7l (TATA-box binding protein associated factor 7 like): Transcription initiation factor TFIID subunit 7-like
- Tbp (TATA box binding protein): TATA-box-binding protein

Complex: TFIID subcomplex, testis-specific
Functions: DNA-templated transcription, initiation; regulation of RNA biosynthetic process; regulation of transcription, DNA-templated; DNA binding; gamete generation; nucleus
